probable peptidic bond hydrolase (PA5390)

Organism: Pseudomonas aeruginosa PAO1
Location: Cytoplasmic
General function: arginine biosynthetic process, metabolic process, proteolysis
Specific function: zinc ion binding, acetylornithine deacetylase activity, cobalt ion binding, hydrolase activity, metallopeptidase activity

Gene Ontology
Component: cytoplasm
Function: zinc ion binding; acetylornithine deacetylase activity; cobalt ion binding; hydrolase activity; metallopeptidase activity
Process: arginine biosynthetic process; metabolic process; proteolysis